Pathway figure: SARS-CoV-2 employs different mechanisms to activate the host’s innate immune system
Paper: Gastrointestinal Manifestations of SARS-CoV-2: Transmission, Pathogenesis, Immunomodulation, Microflora Dysbiosis, and Clinical Implications. Siva Sundara Kumar Durairajan, et al. Viruses. 2023 Jun;15(6). PMC10304713, F2
Automatic matches of the figure's words to Homo sapiens gene names (unchecked): MYD88, IRAK1, IRAK4, TRAF6, TAB2, REL, TRIM25, IRF9, MAVS, IRF3

Caption: SARS-CoV-2 employs different mechanisms to activate the host’s innate immune system. Toll-like receptors (TLR) recognize viral RNA and activate the NFκB transcription factor to induce the expression of inflammatory cytokines and type I interferons. TLR’s cytoplasmic domain recruits the adaptor protein dMyD88, which triggers a signaling pathway that eventually releases NFκB from its cytoplasmic inhibitor. Once released, NFκB translocates into the nucleus where it activates transcription of genes encoding proinflammatory cytokines and induces IFN gene expression. The interferon regulatory factor (IRF) proteins remain inactive in the cytoplasm until they are phosphorylated. Once activated, they translocate to the nucleus as active transcription factors. IRF3 and IRF7, two of the nine members in the IRF family, are vital for the expression of antiviral type I interferons and play a critical role in TLR signaling. The Janus kinase and signal transducer and activator of transcription (JAK-STAT) pathway is a rapid signaling pathway utilized by numerous cytokine receptors to activate the transcription of interferon-stimulated genes (ISGs). Coronaviruses use papain-like protease (PLpro), NSP1, ORF3b, and N protein to evade the host innate immune system by inhibiting two transcription factors, IRF3 and IRF7, which are necessary for IFN transcription
